Automatic matches of the figure's words to Homo sapiens gene names (unchecked): TNFSF11, SRC, FGR, FYN, YES1, CBLB, TNFRSF11A, AKT1, AKT2, AKT3, EPHB2, MAPK1, MAPK3

Caption: Cbl-b inhibited RANKL-induced breast cancer cell migration and metastasis, and Cbl-b down-regulated RANK protein expression by negatively regulating the Src-Akt/ERK pathway.
Paper: The E3 ubiquitin ligase Cbl-b improves the prognosis of RANK positive breast cancer patients by inhibiting RANKL-induced cell migration and metastasis. Lingyun Zhang, et al. Oncotarget. 2015 Sep 8;6(26):22918-22933. PMC4673209, F7
Pathway figure: The E3 ubiquitin ligase Cbl-b improves the prognosis of RANK positive breast cancer patients by inhibiting RANKL-induced cell migration and metastasis
